MNXR187576: N(alpha)-acyl-L-glutamine aminoacylase

Reaction: CO2 + L-glutamine + benzyl alcohol = H(+) + N-carbobenzyloxy-L-glutamine + H2O
Mass and charge balanced.
EC numbers: 3.5.1.133 (N(alpha)-acyl-L-glutamine aminoacylase)

The same reaction in each source database:
- MetaCyc RXN-19542: N-carbobenzyloxy-L-glutamine + H2O + H+ => benzyl alcohol + L-glutamine + CO2
- ModelSEED rxn47676: H2O + H+ + N-carbobenzyloxy-L-glutamine = CO2 + L-Glutamine + Phenylcarbinol
